# KRT8 (keratin 8)

Organism: Homo sapiens
Source: PhosphoSitePlus regulatory sites

Modified sites with a known effect (12):
- K11 acetylation: RVTQKSYkVSTSGPR | domain Keratin_2_head | process: cytoskeletal reorganization | PMID 18203277; 18983182
- T67 phosphorylation: MGGITAVtVNQSLLS | domain Keratin_2_head | process: cytoskeletal reorganization | note: phosphorylation reduces keratin filament length, formation of connectivity-depleted and mechanically weaker networks | PMID 27403885
- S74 phosphorylation: TVNQSLLsPLVLEVD | domain Keratin_2_head | function: protein stabilization; molecular association, regulation; ubiquitination; intracellular localization | process: carcinogenesis, induced; carcinogenesis, inhibited; cell growth, inhibited; apoptosis, induced; cell motility, altered; cell motility, inhibited; cytoskeletal reorganization | protein binding: JNK1 (induced); P38A (induced) | note: induces solubility of keratin filaments and inhibits polymerization | PMID 10623656; 11781324; 11788583; 15368451; 15707998; 15972820; 17535969; 18617517; 19115206; 19246484; 19796649; 22114688; 31427430; 32365802
- K101 acetylation: QIKTLNNkFASFIDK | domain Filament | process: cytoskeletal reorganization | note: intermediate filament stabilization | PMID 18203277
- Y267 phosphorylation: IAEVKAQyEDIANRS | domain Filament | process: cytoskeletal reorganization | PMID 24003221
- K285 sumoylation: AESMYQIkYEELQSL | domain Filament | process: cytoskeletal reorganization | note: sumoylation regulate solubility;  modified by poly-SUMO-2/3 chains, oxidative stress, apoptosis, and/or phosphatase inhibition increase sumoylation in primary hepatocytes; K to R mutants show filament disorganization | PMID 21062750
- S291 phosphorylation: IKYEELQsLAGKHGD | domain Filament | function: protein conformation | note: Conformational change in K8 gene intermediate filaments. | PMID 11850543
- K364 sumoylation: EAALQRAkQDMARQL | domain Filament | process: cytoskeletal reorganization | note: sumoylation regulate solubility;  modified by poly-SUMO-2/3 chains, oxidative stress, apoptosis, and/or phosphatase inhibition increase sumoylation in primary hepatocytes; K to R mutants show filament disorganization | PMID 21062750
- K393 acetylation: IEIATYRkLLEGEES | domain Filament | process: cytoskeletal reorganization | note: intermediate filament stabilization | PMID 18203277
- S432 phosphorylation: SAYGGLTsPGLSYSL | function: intracellular localization | process: carcinogenesis, induced; carcinogenesis, inhibited; cell motility, induced; cell growth, inhibited; apoptosis, induced; cell motility, inhibited; cell motility, altered; cytoskeletal reorganization | note: phosphorylation reduces keratin filament length, formation of connectivity-depleted and mechanically weaker networks; enhanced migration and invasion; reorganization of keratin filaments to perinuclear ring; induces solubility of keratin filaments and inhibits polymerization | PMID 10623656; 15368451; 17158917; 19115206; 19796649; 21840417; 22114688; 22344252; 26303380; 27403885; 28209923; 29796162; 32365802
- K472 acetylation: KIETRDGkLVSESSD | process: cytoskeletal reorganization | PMID 18203277; 18983182
- K483 acetylation: ESSDVLPk_______ | process: cytoskeletal reorganization | PMID 18203277; 18983182

Protein type: Cytoskeletal
UniProt: P05787
